EC 4.2.3.141: sclareol synthase (BRENDA)
Reaction: (13E)-8alpha-hydroxylabd-13-en-15-yl diphosphate + H2O = sclareol + diphosphate
Class: Lyases > Carbon-oxygen lyases > Acting on phosphates
Synonyms: sclareol synthase
MetaCyc pathways: labdenediol and sclareol biosynthesis

Protein:
- SCS (K4HYB0); Salvia sclarea [Caniard 2012, Jia 2018, Pan 2015, Zerbe 2015]

Reaction and mechanism:
- (13E)-8alpha-hydroxylabd-13-en-15-yl diphosphate + H2O = sclareol + diphosphate (via a 13-yl-carbocation); Salvia sclarea [Jia 2018]

Natural substrates and products:
- (13E)-8alpha-hydroxylabd-13-en-15-yl diphosphate + H2O -> (13R)-sclareol + diphosphate (i.e. 8alpha-hydroxy-copalyl diphosphate); Salvia sclarea [Jia 2018]
- (13E)-8alpha-hydroxylabd-13-en-15-yl diphosphate + H2O -> sclareol + diphosphate; Salvia sclarea [Pan 2015, Zerbe 2015]

Substrates and products:
- GC-MS reaction product analysis; Salvia sclarea [Pan 2015]
- GC-MS reaction product analysis. Molecular docking of enzyme products in to the active site of the enzyme, modeling, overview; Salvia sclarea [Jia 2018]
- in coupled enzyme assays with labda-13-en-8-ol diphosphate synthase, sclareol is the major product with minor amounts of manool, manoyl oxides and epi-manoyl oxide as secondary products; Salvia sclarea [Caniard 2012]
- no substrate: geranylgeranyl diphosphate; Salvia sclarea [Caniard 2012]
- (13E)-8alpha-hydroxylabd-13-en-15-yl diphosphate + H2O -> (13R)-sclareol + diphosphate (i.e. 8alpha-hydroxy-copalyl diphosphate, the enzyme shows strong stereoselectivity in formation of the (13R)-epimer, residue N431 is responsible); Salvia sclarea [Jia 2018]
- (9S,10S)-copalyl diphosphate + H2O -> manool + diphosphate; Salvia sclarea [Caniard 2012]
- labda-13-en-8-ol diphosphate + H2O -> sclareol + diphosphate; Salvia sclarea [Caniard 2012]

KM:
- 0.006 mM for (13E)-8alpha-hydroxylabd-13-en-15-yl diphosphate (recombinant enzyme mutant N431I, pH 7.2, 30°C); Salvia sclarea [Jia 2018]
- 0.007 mM for (13E)-8alpha-hydroxylabd-13-en-15-yl diphosphate (recombinant wild-type enzyme, pH 7.2, 30°C); Salvia sclarea [Jia 2018]
- 0.01 mM for (13E)-8alpha-hydroxylabd-13-en-15-yl diphosphate (recombinant enzyme mutant N431Q, pH 7.2, 30°C); Salvia sclarea [Jia 2018]

kcat:
- 0.38 s-1 for (13E)-8alpha-hydroxylabd-13-en-15-yl diphosphate (recombinant enzyme mutant N431I, pH 7.2, 30°C); Salvia sclarea [Jia 2018]
- 0.47 s-1 for (13E)-8alpha-hydroxylabd-13-en-15-yl diphosphate (recombinant enzyme mutant N431Q, pH 7.2, 30°C); Salvia sclarea [Jia 2018]
- 0.53 s-1 for (13E)-8alpha-hydroxylabd-13-en-15-yl diphosphate (recombinant wild-type enzyme, pH 7.2, 30°C); Salvia sclarea [Jia 2018]

kcat/KM:
- 47 mM-1 s-1 for (13E)-8alpha-hydroxylabd-13-en-15-yl diphosphate (recombinant enzyme mutant N431Q, pH 7.2, 30°C); Salvia sclarea [Jia 2018]
- 63.3 mM-1 s-1 for (13E)-8alpha-hydroxylabd-13-en-15-yl diphosphate (recombinant enzyme mutant N431I, pH 7.2, 30°C); Salvia sclarea [Jia 2018]
- 75.7 mM-1 s-1 for (13E)-8alpha-hydroxylabd-13-en-15-yl diphosphate (recombinant wild-type enzyme, pH 7.2, 30°C); Salvia sclarea [Jia 2018]

Function:
- homology modeling; Salvia sclarea [Jia 2018]
- evolution (in angiosperms, class II diTPSs that enable water quenching of the labda-13-en-8-yl carbocation are found in six different plant families, phylogenetic tree, overview); Salvia sclarea [Zerbe 2015]
- malfunction (mutants N431D and N431Q selectively produce (13S)-sclareol, with SsSS:N431Q exhibiting almost complete reversal of the stereoselective addition of water, i.e., while wild-type SsSS produces (13R)-sclareol in 80% enantiomeric excess (ee), SsSS:N431Q produces 70% ee of (13S)-sclareol. The single residue change N431Q essentially flips the stereochemical outcome, changing the addition of water to the si face of the double bond in (13E)-8alpha-hydroxylabd-13-en-15-yl diphosphate providing biosynthetic access to (13S)-sclareol); Salvia sclarea [Jia 2018]
- metabolism (the enzyme substrate is derived from bicyclization of the general diterpene precursor (E,E,E)-geranylgeranyl diphosphate (GGPP) by class II diterpene cyclase copal-8-ol diphosphate hydratase, EC 4.2.1.133); Salvia sclarea [Jia 2018]
- physiological function (enzymes labda-13-en-8-ol diphosphate synthase and sclareol synthase are two monofunctional diterpene synthases which, together, produce the diterpenoid specialized metabolite sclareol in a two-step process. Labda-13-en-8-ol diphosphate synthase produces labda-13-en-8-ol diphosphate as major product from geranylgeranyl diphosphate with some minor quantities of its non-hydroxylated analogue, (9 S, 10 S)-copalyl diphosphate. Sclareol synthase then transformes these intermediates into sclareol and manool, respectively); Salvia sclarea [Caniard 2012]
- physiological function (in nature, diterpene synthase (diTPS) enzymes are essential for generating diverse diterpene hydrocarbon scaffolds. Major commercial diterpenoids include sclareol from clary sage (Salvia sclarea) used as a precursor for ambroxide fragrance and fixatives in perfume manufacture. In angiosperms, class II diTPSs that enable water quenching of the labda-13-en-8-yl carbocation are found in six different plant families, these class II diTPSs can pair with class I enzymes, converting oxygenated prenyl diphosphates through ionization with or without secondary cyclization or additional hydroxylation to afford diterpene alcohols, including manoyl oxide, sclareol and cis-abienol, that are of interest in the fragrance industry); Salvia sclarea [Zerbe 2015]

Localisation:
- chloroplast; Salvia sclarea [Caniard 2012]
- chloroplast (enzyme possesses an N-terminal signal sequence that actively targets sclareol synthase to the chloroplast); Salvia sclarea [Caniard 2012]

Variants:
- coexpression of gene SsLPPS encoding labd-13-en-8-ol diphosphate synthase (EC 4.2.1.133) and gene SsSS encoding sclareol synthase, recombinant enzyme expression in Physcomitrella patens from vectors pUNI33-SsLPPS-2A-SsSS and pBK3-SsLPPS-2A-SsSS. The transcript levels of SsSS and SsLPPS cannot be directly correlated to the final yields for sclareol of the different transgenic lines, but it is observed that lines with high transcript levels of the genes also have high sclareol levels. The highest yield is 2.84 lg/mg dry weight (2.28 lg/ml) in a liquid culture of wild-type line 2 (WTF2), including sclareol found in the media and in the moss cells. Enzyme expression analysis, overview. Transcriptional changes in the 14-day-old WTF2 shows a similar down-regulation for most genes, but not for HDR, IDI, and HMGS. The HDR, IDI, and HMGS show a higher expression level than in those in the wild-type. Besides sclareol, the three endogenous ent-kaurenoids (ent-kaur-15-ene, ent-kaur-16-ene and ent-16-hydroxy- kaurene) are also observed in the WTF2, but the peaks are significantly lower than in the wild-type line. GC-MS ligand analysis. Of all transgenic lines, the WTF2 line has the most growth impairment and stops growing after 15 days. general, general growth deficiency for transformed lines; Salvia sclarea [Pan 2015]
- usage of fed-batch fermentation along with an organic solvent overlay for in situ product removal to develop an industrial-scale platform for sclareol production; Salvia sclarea [Zerbe 2015]
- N431F (site-directed mutagenesis, the mutant predominantly produces manool epimers with stereoselectivity of 90% and 60-62%, respectively); Salvia sclarea [Jia 2018]
- N431I (site-directed mutagenesis, the mutant exclusively produces isoabienol, resullting from direct deprotonation of the initially generated 13-yl+ intermediate at the neighboring methyl group. There is a below 10% decrease in yield for this mutant relative to wild-type SsSS in the engineered bacterial culture); Salvia sclarea [Jia 2018]
- N431Q (site-directed mutagenesis, the mutant selectively produces epimeric (13S)-sclareol, with SsSS:N431Q exhibiting almost complete reversal of the stereoselective addition of water, i.e., while wild-type SsSS enzyme produces (13R)-sclareol in 80% enantiomeric excess (ee), SsSS:N431Q produced 70% ee of (13S)-sclareol); Salvia sclarea [Jia 2018]
- N431Y (site-directed mutagenesis, the mutant predominantly produces manool epimers with stereoselectivity of 90% and 60-62%, respectively); Salvia sclarea [Jia 2018]
- S433C (site-directed mutagenesis, the mutation has no effect on product outcome); Salvia sclarea [Jia 2018]
- T436C (site-directed mutagenesis, the mutation has no effect on product outcome); Salvia sclarea [Jia 2018]

Subunits:
- x * 61000, SDS-PAGE; Salvia sclarea [Caniard 2012]

Molecular weight:
- 61000 Da (x * 61000, SDS-PAGE); Salvia sclarea [Caniard 2012]

pH optimum:
- 7.2 (assay at); Salvia sclarea [Jia 2018]

Temperature optimum:
- 30 °C (assay at); Salvia sclarea [Jia 2018]

Cloning:
- coexpression of gene SsLPPS encoding labd-13-en-8-ol diphosphate synthase (EC 4.2.1.133) and gene SsSS encoding sclareol synthase, recombinant enzyme expression in Physcomitrella patens from vectors pUNI33-SsLPPS-2A-SsSS and pBK3-SsLPPS-2A-SsSS, RT-PCR enzyme expression analysis, overview; Salvia sclarea [Pan 2015]
- expression in Escherichia coli and Saccharomyces cerevisiae; Salvia sclarea [Caniard 2012]
- recombinant expression of N-terminally His6-tagged wild-type and mutant enzymes in Escherichia coli strain C41 OverExpress; Salvia sclarea [Jia 2018]

Purification:
- recombinant N-terminally His6-tagged wild-type and mutant enzymes from Escherichia coli strain C41 OverExpress by nickel affinity chromatography and dialysis; Salvia sclarea [Jia 2018]

Application:
- synthesis (as biotechnological production systems for sesquiterpenoids, a number of diterpenoid engineering platforms are described that use plant diTPSs (and in some cases P450s) to produce, for example, the fragrance precursors sclareol and cis-abienol in the prefume industry. Sclareol from clary sage (Salvia sclarea) is used as a precursor for ambroxide fragrance and fixatives in perfume manufacture); Salvia sclarea [Zerbe 2015]
- synthesis (synthesis of sclareol by co-expression of producing labda-13-en-8-ol diphosphate as major product and manool synthase in Saccharomyces cerevisiae); Salvia sclarea [Caniard 2012]

Names used:
- sclareol synthase; Salvia sclarea [Caniard 2012]
- SsSS; Salvia sclarea [Jia 2018, Pan 2015, Zerbe 2015]

References:
[Caniard 2012] Caniard, A.; Zerbe, P.; Legrand, S.; Cohade, A.; Valot, N.; Magnard, J.L.; Bohlmann, J.; Legendre, L. Discovery and functional characterization of two diterpene synthases for sclareol biosynthesis in Salvia sclarea (L.) and their relevance for perfume manufacture (2012), BMC Plant Biol., 12, 119.
[Jia 2018] Jia, M.; O'Brien, T.E.; Zhang, Y.; Siegel, J.B.; Tantillo, D.J.; Peters, R.J. Changing face a key residue for the addition of water by sclareol synthase (2018), ACS Catal., 8, 3133-3137 .
[Pan 2015] Pan, X.; Han, L.; Zhang, Y.; Chen, D.; Simonsen, H. Sclareol production in the moss Physcomitrella patens and observations on growth and terpenoid biosynthesis (2015), Plant Biotechnol. Rep., 9, 149-159 .
[Zerbe 2015] Zerbe, P.; Bohlmann, J. Plant diterpene synthases exploring modularity and metabolic diversity for bioengineering (2015), Trends Biotechnol., 33, 419-428 .